OptFlux repository model iHZ565: Riboflavin Metabolism
Organism: Sinorhizobium meliloti 1021
10 reactions and 4 genes.

1. 3,4-Dihydroxy-2-butanone-4-phosphate synthase (DB4PS), EC 4.1.99.12
   D-Ribulose 5-phosphate => 3,4-dihydroxy-2-butanone 4-phosphate + Formate + H+  (cytosol)
   Genes: SMc00008

2. riboflavin synthase (RBFSa), EC 2.5.1.9
   6-(1-D-Ribitylamino)-5-aminouracil + 3,4-dihydroxy-2-butanone 4-phosphate => 6,7-Dimethyl-8-(1-D-ribityl)lumazine + 2 H2O + Phosphate  (cytosol)
   Genes: SMc01773

3. riboflavin synthase (RBFSb), EC 2.5.1.9
   2 6,7-Dimethyl-8-(1-D-ribityl)lumazine => 6-(1-D-Ribitylamino)-5-aminouracil + Riboflavin  (cytosol)
   Genes: SMc01773

4. riboflavin kinase (RBFK), EC 2.7.1.26
   ATP + Riboflavin => ADP + FMN + H+  (cytosol)
   Genes: SMc00909

5. acid phosphatase (FMN) (ACP1(FMN)), EC 3.1.3.2
   FMN + H2O => Phosphate + Riboflavin  (cytosol)

6. FMN adenylyltransferase (FMNAT), EC 2.7.7.2
   ATP + FMN + H+ => Flavin adenine dinucleotide oxidized + Diphosphate  (cytosol)
   Genes: SMc00909

7. GTP cyclohydrolase II (GTPCII2), EC 3.5.4.25
   GTP + 3 H2O => 2,5-Diamino-6-hydroxy-4-(5'-phosphoribosylamino)-pyrimidine + Formate + 2 H+ + Diphosphate  (cytosol)
   Genes: SMc00008

8. diaminohydroxyphosphoribosylaminopyrimidine deaminase (DHPPDA), EC 3.5.4.26
   2,5-Diamino-6-hydroxy-4-(5'-phosphoribosylamino)-pyrimidine + H+ + H2O => 5-Amino-6-(5'-phosphoribosylamino)uracil + Ammonium  (cytosol)
   Genes: SMc01772

9. 5-amino-6-(5-phosphoribosylamino)uracil reductase (APRAUR), EC 1.1.1.193
   5-Amino-6-(5'-phosphoribosylamino)uracil + H+ + Nicotinamide adenine dinucleotide phosphate - reduced => 5-Amino-6-(5'-phosphoribitylamino)uracil + Nicotinamide adenine dinucleotide phosphate  (cytosol)
   Genes: SMc01772

10. pyrimidine phosphatase (PMDPHT), EC 3.1.3.-
   5-Amino-6-(5'-phosphoribitylamino)uracil + H2O => 6-(1-D-Ribitylamino)-5-aminouracil + Phosphate  (cytosol)

Genes: SMc00909, SMc01773, SMc00008, SMc01772